Reaction: 1,2-Diacyl-sn-glycerol(18:1(9Z)/16:2(9Z,12Z)) + Digalactosyl-diacylglycerol(18:1(9Z)/16:3(6Z,9Z,12Z)) = 1,2-Diacyl-3-O-galactosyl-sn-glycerol(18:1(9Z)/16:2(9Z,12Z)) + 1,2-Diacyl-3-O-galactosyl-sn-glycerol(18:1(9Z)/16:3(6Z,9Z,12Z))
Not balanced or not checked.

The same reaction in each source database:
- BiGG: Digalactosyl-diacylglycerol(18:1(9Z)/16:3(6Z,9Z,12Z)) + 1,2-Diacyl-sn-glycerol(18:1(9Z)/16:2(9Z,12Z)) = 1,2-Diacyl-3-O-galactosyl-sn-glycerol(18:1(9Z)/16:2(9Z,12Z)) + 1,2-Diacyl-3-O-galactosyl-sn-glycerol(18:1(9Z)/16:3(6Z,9Z,12Z))

Names: Galactolipid galactosyltransferase(18:1(9Z)/16:3(6Z,9Z,12Z))

Source identifiers: BiGG GGGT_OLE_HDTE_11_h
MetaNetX MNXR157718
